MNXR143081: Trimetaphosphate exchange

Reaction: 5-methyl-UMP [side 1] = 5-methyl-UMP [side 2]
Mass and charge balanced. Transport between compartments.
Compounds:
- 5-methyl-UMP (MNXM87343; chebi:142797), C10H13N2O9P, charge -2, SMILES CC1=CN([C@@H]2O[C@H](COP(=O)([O-])[O-])[C@@H](O)[C@H]2O)C(=O)NC1=O

The same reaction in each source database:
- BiGG EX_tmp_e (Trimetaphosphate exchange): Trimetaphosphate P3O9 [model boundary] = Trimetaphosphate P3O9 [extracellular]
